# KAT5
Type: protein
Organism: Homo sapiens
Identifier: Q92993
Protein name: Histone acetyltransferase KAT5

Curated causal relations that act on it:
- CDK1 (Cyclin-dependent kinase 1) up-regulates KAT5 by phosphorylation at Ser86 (TKNGLPGsRPGSPER), Ser90 (LPGSRPGsPEREVPA).
  Evidence (PMID 16103124; Homo sapiens): Moreover, app stabilized tip60 through cdk-dependent phosphorylation
- CyclinB/CDK1 (complex: CDK1, CCNB1) up-regulates the activity of KAT5 by phosphorylation at Ser86 (TKNGLPGsRPGSPER), Ser90 (LPGSRPGsPEREVPA).
  Evidence (PMID 12468530; Homo sapiens, HeLa cell): Baculovirus-based expression and purification of Tip60 combined with mass spectrometry allowed the identification of serines 86 and 90 as two major sites of phosphorylation in vivo. The phosphorylation of Tip60 was found to modulate its histone acetyltransferase activity. One of the identified phosphorylated serines, Ser-90, was within a consensus cyclin B/Cdc2 site. Ser-90 was specifically phosphorylatedin vitro by the cyclin B/Cdc2 complex.
- GSK3B (Glycogen synthase kinase-3 beta) up-regulates KAT5 by phosphorylation at Ser86 (TKNGLPGsRPGSPER).
  Evidence (PMID 21658600; Homo sapiens): We demonstrate that gsk-3 phosphorylates serine 86 of the p53-acetyltransferase tip60. A tip60(s86a) mutant was less active to induce p53 k120 acetylation, histone 4 acetylation, and expression of puma
- MAPK14 (Mitogen-activated protein kinase 14) up-regulates the activity of KAT5 by phosphorylation at Thr158 (VEVVSPAtPVPSETA).
  Evidence (PMID 25544752; Homo sapiens): We found that phosphorylation of Tip60-T158 was increased by p38α isolated from Dox- or γ-radiation-treated cells over that from untreated cells (Figure xref ), indicating that DNA damage induces the protein kinase activity of p38α towards Tip60-T158.
- PRKCE (Protein kinase C epsilon type) up-regulates the activity of KAT5 by phosphorylation.
  Evidence (PMID 17851107; Homo sapiens): At least two TIP60 residues, Thr298 and Ser300, can be targeted in vitro by PKCepsilon. In vitro, protein kinase C epsilon phosphorylates Tat-interactive protein 60 kDa on at least two sites within the acetyltransferase domain.
- ABL1 (Tyrosine-protein kinase ABL1) down-regulates the activity of KAT5 by phosphorylation at Tyr294 (HPPGNEIyRKGTISF).
  Evidence (PMID 24044023; Homo sapiens, HEK-293 cell): We present evidence that Tip60 is modified on tyrosine 327 by Abl kinase. We show that this causes functional changes in HAT activity and the subcellular localization of TIP60, which forms a complex with Abl kinase. The Tip60 mutation Y327F abolished tyrosine phosphorylation, reduced the inhibition of Tip60 HAT activity, and caused G0-G1 arrest and association with FE65.
- MDM2 (E3 ubiquitin-protein ligase Mdm2) destabilizes KAT5 by polyubiquitination.
  Evidence (PMID 11927554; Homo sapiens, U2-OS cell): Furthermore, we provide evidence that Mdm2, the ubiquitin ligase of the p53 tumour suppressor, interacts physically with Tip60 and induces its ubiquitylation and proteasome-dependent degradation.